Organism: Homo sapiens

Regulation collected from pathway and interaction resources:
- Binding partners, no direction known: H4C6 [Lit-BM-17, SPIKE; PMID 18404153]; PRMT5 [BioGRID, HINT, IntAct, Lit-BM-17, SPIKE; PMID 22193545, 18404153, 33961781]

Intercellular roles and location: intracellular

Target: COPRS
Identifier: Q9NQ92
Protein name: Coordinator of PRMT5 and differentiation stimulator